Analysis of long noncoding RNA and mRNA using RNA sequencing during the differentiation of intramuscular preadipocytes in chicken
Analysis of long noncoding RNA and mRNA using RNA sequencing during the differentiation of intramuscular preadipocytes in chicken. Tao Zhang, et al. PLoS One. 2017;12(2):e0172389. PMC5310915, F12

Red and green represent upregulated and downregulated genes.

Automatic matches of the figure's words to Homo sapiens gene names (unchecked): PLTP, LPL, MMP1, UCP1, ILK, UBC
